EGFR: innate immunity interactions
Curated in InnateDB. Organism: Homo sapiens.

- BAG1 and NFKB1 physically associate at the EGFR promoter (physical association; NFKB1 DNA). chromatin immunoprecipitation assay, epithelial cell, colorectal cancer cell line, PMID 21963853
- BAG1 physically associates with EGFR promoter (physical association). chromatin immunoprecipitation assay, epithelial cell, colorectal cancer cell line, PMID 21963853
- CHIA physically associates with EGFR (physical association). coimmunoprecipitation, epithelial cell of lung, lung adenocarcinoma cell line, PMID 18824549
- NFKB1 physically associates with EGFR promoter (physical association; NFKB1 DNA). chromatin immunoprecipitation assay, epithelial cell, colorectal cancer cell line, PMID 21963853